ABL2: innate immunity interactions
Curated in InnateDB. Organism: Homo sapiens.

BCL6 interacts with ABL2 (physical association; ABL2 dna). chromatin immunoprecipitation assay, germinal center B cell, tonsil, PMID 19965633
PLCG1 interacts with ABL2 (physical association). pull down, epithelial cell, embryonic kidney cell line, PMID 17474147; peptide array, PMID 17474147